Amylotriose (cpd01262) in ModelSEED biochemistry

formula C18H32O16, charge 0, mass 504.0; SMILES OC[C@H]1O[C@H](O[C@H]2[C@H](O)[C@@H](O)[C@@H](O[C@H]3[C@H](O)[C@@H](O)C(O)O[C@@H]3CO)O[C@@H]2CO)[C@H](O)[C@@H](O)[C@@H]1O; InChIKey FYGDTMLNYKFZSV-DZOUCCHMSA-N

Synonyms: (2R,3R,4S,5S,6R)-2-{[(2R,3S,4R,5R,6R)-4,5-dihydroxy-2-(hydroxymethyl)-6-{[(2R,3S,4R,5R)-4,5,6-trihydroxy-2-(hydroxymethyl)oxan-3-yl]oxy}oxan-3-yl]oxy}-6-(hydroxymethyl)oxane-3,4,5-triol; D-maltotriose; Glcalpha1-4Glcalpha1-4Glc; Maltotriose; WURCS=2.0/2,3,2/[a2122h-1x_1-5][a2122h-1a_1-5]/1-2-2/a4-b1_b4-c1; alpha-D-Glc-(1->4)-alpha-D-Glc-(1->4)-D-Glc; alpha-D-glucopyranosyl-(1->4)-alpha-D-glucopyranosyl-(1->4)-D-glucopyranose; alpha-D-glucopyranosyl-(1->4)-alpha-D-glucopyranosyl-(1->4)-D-glucose

KEGG C01835, G00280; MetaCyc MALTOTRIOSE; ChEBI 140999; BiGG malttr

Formed in:
- H2O [inside] + ATP [inside] + Amylotriose [outside] => ADP [inside] + Phosphate [inside] + H+ [inside] + Amylotriose [inside] (rxn05608, EC 3.6.3.18)
- Amylotriose [inside] <=> Amylotriose [outside] (rxn08876)
- H2O + Maltotetraose => D-Glucose + Amylotriose (rxn08933)
- H+ [outside] + Amylotriose [outside] <=> H+ [inside] + Amylotriose [inside] (rxn12548)
- H2O => Amylotriose (rxn17904, EC 3.2.1.116)
- H2O + Maltotetraose <=> beta-D-Glucose + Amylotriose (rxn20164)
- H2O + Pullulans <=> Amylotriose (rxn22763, EC 3.2.1.41)
- D-Glucose => Amylotriose (rxn22859, EC 2.4.1.25)
- Phosphate + Maltotetraose <=> Glucose-1-phosphate + Amylotriose (rxn26127, EC 2.4.1.1)
- D-Glucose => Amylotriose (rxn41218)
- H2O + Pullulans <=> 2 Amylotriose (rxn45321)
- H2O + Maltotetraose <=> Amylotriose + alpha-D-Glucose (rxn49900)
- 2 Maltotetraose <=> Amylotriose + alpha-isomaltosyl-(1->4)-D-maltotriose (rxn56873)
- 2 alpha-isomaltosyl-(1->4)-D-maltotriose <=> Amylotriose + alpha-isomaltosyl-(1->3)-alpha-isomaltosyl-(1->4)-D-maltotriose (rxn56874)
- alpha-isomaltosyl-(1->3)-alpha-isomaltosyl-(1->4)-D-maltotriose => Amylotriose + cyclobis-(1->3)-alpha-isomaltosyl (rxn56875)
- Sucrose + Maltose <=> D-Fructose + Amylotriose (rxn57931)
- 2 Maltose <=> D-Glucose + Amylotriose (rxn59933)
- Phosphate + CPD0-1027 <=> Glucose-1-phosphate + Amylotriose (rxn60615)
Consumed in:
- H2O + Amylotriose => D-Glucose + Maltose (rxn05746, EC 2.4.1.8, 3.2.1.20)
- Maltose + Amylotriose <=> D-Glucose + Maltotetraose (rxn08126, EC 2.4.1.25, 2.4.1.8)
- Maltose + Amylotriose <=> beta-D-Glucose + Maltotetraose (rxn19167, EC 2.4.1.25)
- H2O + Amylotriose <=> Maltose + alpha-D-Glucose (rxn26128, EC 3.2.1.20)
- ATP + Amylotriose + PD00237 <=> MONOMER0-158 (rxn28134)
- O2 + Amylotriose => H2O2 + D-maltotriono-1,5-lactone (rxn54706)